# NRG3
Organism: Homo sapiens
Identifier: P56975
Protein name: Pro-neuregulin-3, membrane-bound isoform

Regulation collected from pathway and interaction resources:
- ERBB4 (Receptor tyrosine-protein kinase erbB-4) acts on NRG3 [CellCall, HPMR, HPRD, KEGG, PhosphoPoint; PMID 9275162]
- AR (Androgen receptor) regulates transcription of NRG3 [HTRIdb; PMID 20610535]
- FOXP3 (Forkhead box protein P3) regulates transcription of NRG3 [HTRIdb; PMID 20554955]
- Small molecules without a cited paper, each acts on NRG3: 36314 [CancerDrugsDB]

Intercellular roles and location: cell surface, cell surface ligand, ecm, extracellular, intracellular, ligand, plasma membrane transmembrane, secreted, transmembrane
SignaLink pathways: Receptor tyrosine kinase